Comparative transcriptional profiling reveals distinct stress-response mechanisms in clinical and environmental C. auris isolates
Wastewater intelligence predicts the emergence of clinically-relevant and drug-resistant Candidozyma auris at healthcare facilities. Ching-Lan Chang, et al. Nat Commun. 2026;17(NA). PMC13280361, F6

A Experimental design for stress-response analysis. Wastewater and clinical C. auris isolates were exposed to multiple stressors (37°C, 42 °C, fluconazole, and antibiotics) with paired normal condition controls. RNA sequencing generated >5 million reads per sample. B Bioinformatic workflow for consensus pathway analysis. Heatmaps show transcriptomic (left, labeled “Genes”) and proteomic (right, labeled “Proteins”) expression profiles under normal and stress conditions, with colors representing expression levels: red (upregulated), green (downregulated), and black (no change). Gene identifiers were mapped from C. auris B8441 nucleotide sequences via BLAST to KEGG and Gene Ontology databases. Differential expression analysis was performed using DESeq2, followed by consensus pathway analysis (CPA) integrating transcriptomic data to identify significantly enriched KEGG pathways. C KEGG pathway enrichment analysis of Clade I isolates. Volcano-style plots show normalized pathway scores with -log₁₀(pFDR) on the y-axis versus normalized enrichment score on the x-axis. Each labeled dot represents a KEGG pathway; pathways above the dashed horizontal line (pFDR <0.05) are significantly enriched. Panel backgrounds indicate transcriptional signature classification: blue denotes Clade I-like pathway profiles, orange denotes Clade III-like profiles (red dashed border highlights isolates whose signature diverges from their phylogenetic clade). Control Clade I and three wastewater isolates are shown. While wastewater isolates 1 and 2 maintain similar pathway activation patterns to the control (dominated by changes in ribosome biogenesis and carbon metabolism), wastewater isolate 3 shows distinct pathway utilization focused on DNA replication and cell cycle processes. D KEGG pathway analysis of Clade III isolates. Panel backgrounds indicate transcriptional signature classification as in (C): orange denotes Clade III-like pathway profiles, blue denotes Clade I-like profiles (red dashed border highlights isolates whose signature diverges from their phylogenetic clade). Control Clade III and three wastewater Clade III isolates are shown. While the control and wastewater isolates 4 and 5 maintain similar Clade III-like pathway activation patterns, wastewater isolate 6 exhibits a divergent stress response with significant downregulation of peroxisome and fatty acid degradation pathways and activation of ribosome biogenesis
